ALG3
Organism: Homo sapiens
Identifier: Q92685
Protein name: Dol-P-Man:Man(5)GlcNAc(2)-PP-Dol alpha-1,3-mannosyltransferase

Regulation collected from pathway and interaction resources:
- HIF1A (Hypoxia-inducible factor 1-alpha) regulates transcription of ALG3 [HTRIdb; PMID 19828020]
- Binding partners, no direction known: AVPR2 [KEGG]; CPN2 [KEGG]; CREB3 [HINT, IntAct; PMID 25910212, 29547901, 21516116, 31515488]; CYP11B2 [KEGG]; FGF23 [KEGG]; STAR [KEGG]

Intercellular roles and location: intracellular, transmembrane